IMP biosynthesis via de novo pathway in Shigella sonnei (strain Ss046)

Class: Purine metabolism

Sub-pathway: 5-amino-1-(5-phospho-D-ribosyl)imidazole-4-carboxamide from 5-amino-1-(5-phospho-D-ribosyl)imidazole-4-carboxylate
Step 1 of 2: Phosphoribosylaminoimidazole-succinocarboxamide synthase, gene purC (SSON_2557), UniProt Q3YZ76, EC 6.3.2.6
  5-amino-1-(5-phospho-D-ribosyl)imidazole-4-carboxylate + L-aspartate + ATP = (2S)-2-[5-amino-1-(5-phospho-beta-D-ribosyl)imidazole-4-carboxamido]succinate + ADP + phosphate + 2 H(+) [RHEA:22628]
  Evidence for the pathway: by sequence model

Sub-pathway: 5-formamido-1-(5-phospho-D-ribosyl)imidazole-4-carboxamide from 5-amino-1-(5-phospho-D-ribosyl)imidazole-4-carboxamide (10-formyl THF route)
Step 1 of 1: Bifunctional purine biosynthesis protein PurH, gene purH (SSON_4179), UniProt Q3YUX8, EC 2.1.2.3, 3.5.4.10
  (6R)-10-formyltetrahydrofolate + 5-amino-1-(5-phospho-beta-D-ribosyl)imidazole-4-carboxamide = 5-formamido-1-(5-phospho-D-ribosyl)imidazole-4-carboxamide + (6S)-5,6,7,8-tetrahydrofolate [RHEA:22192]
  IMP + H2O = 5-formamido-1-(5-phospho-D-ribosyl)imidazole-4-carboxamide [RHEA:18445]
  Evidence for the pathway: by sequence model

Sub-pathway: IMP from 5-formamido-1-(5-phospho-D-ribosyl)imidazole-4-carboxamide
Step 1 of 1: Bifunctional purine biosynthesis protein PurH, gene purH (SSON_4179), UniProt Q3YUX8, EC 2.1.2.3, 3.5.4.10
  (6R)-10-formyltetrahydrofolate + 5-amino-1-(5-phospho-beta-D-ribosyl)imidazole-4-carboxamide = 5-formamido-1-(5-phospho-D-ribosyl)imidazole-4-carboxamide + (6S)-5,6,7,8-tetrahydrofolate [RHEA:22192]
  IMP + H2O = 5-formamido-1-(5-phospho-D-ribosyl)imidazole-4-carboxamide [RHEA:18445]
  Evidence for the pathway: by sequence model

Sub-pathway: N(2)-formyl-N(1)-(5-phospho-D-ribosyl)glycinamide from N(1)-(5-phospho-D-ribosyl)glycinamide (formate route)
Step 1 of 1: Formate-dependent phosphoribosylglycinamide formyltransferase, gene purT (SSON_1299), UniProt Q3Z2K0, EC 6.3.1.21
  N(1)-(5-phospho-beta-D-ribosyl)glycinamide + formate + ATP => N(2)-formyl-N(1)-(5-phospho-beta-D-ribosyl)glycinamide + ADP + phosphate + H(+) [RHEA:24829]
  Function: Involved in the de novo purine biosynthesis. Catalyzes the transfer of formate to 5-phospho-ribosyl-glycinamide (GAR), producing 5-phospho-ribosyl-N-formylglycinamide (FGAR). Formate is provided by PurU via hydrolysis of 10-formyl-tetrahydrofolate.
  Evidence for the pathway: by sequence model

Sub-pathway: 5-amino-1-(5-phospho-D-ribosyl)imidazole from N(2)-formyl-N(1)-(5-phospho-D-ribosyl)glycinamide
Step 1 of 2: Phosphoribosylformylglycinamidine synthase, gene purL (SSON_2640), UniProt Q3YYZ8, EC 6.3.5.3
  N(2)-formyl-N(1)-(5-phospho-beta-D-ribosyl)glycinamide + L-glutamine + ATP + H2O = 2-formamido-N(1)-(5-O-phospho-beta-D-ribosyl)acetamidine + L-glutamate + ADP + phosphate + H(+) [RHEA:17129]
  Location: Cytoplasm
  Evidence for the pathway: by sequence model
Step 2 of 2: Phosphoribosylformylglycinamidine cyclo-ligase, gene purM (SSON_2581), UniProt Q3YZ53, EC 6.3.3.1
  2-formamido-N(1)-(5-O-phospho-beta-D-ribosyl)acetamidine + ATP = 5-amino-1-(5-phospho-beta-D-ribosyl)imidazole + ADP + phosphate + H(+) [RHEA:23032]
  Location: Cytoplasm
  Evidence for the pathway: by sequence model
